The Akt/mTOR pathway in cancer stem/progenitor cells is a potential therapeutic target for glioblastoma and neuroblastoma
The Akt/mTOR pathway in cancer stem/progenitor cells is a potential therapeutic target for glioblastoma and neuroblastoma. Hisham F. Bahmad, et al. Oncotarget. 2018 Sep 11;9(71):33549-33561. PMC6173359, F5

2 × 103 of U251 or SH-SY5Y cell suspensions are suspended in Matrigel™/serum free DMEM (1:1) and plated gently around the rim of individual wells of a 24-well plate. Media (alone or with drug) is added gently to the center of each well and changed every 2–3 days. Spheres are formed and serially passaged without treatment for 5 generations (G) to enrich for cancer stem cells, and then drugs are added at G5 to potentially target those cells; or treatment is added to every generation and then spheres are serially propagated to investigate whether the effect is permanent or reversal. The SFU, expressed as %, is calculated by dividing the number of spheres counted by the number of input cells (2 × 103 cells) and then multiplied by 100.
